tetrahydrofolate biosynthesis I

Organisms with evidence: Arabidopsis thaliana col, Escherichia coli K-12 substr. MG1655, Glycine max, Lactococcus lactis, Pisum sativum, Saccharomyces cerevisiae, Solanum lycopersicum
Source: MetaCyc

Reaction steps:
1. (7,8-dihydropterin-6-yl)methyl diphosphate + 4-aminobenzoate => 7,8-dihydropteroate + diphosphate (EC 2.5.1.15; H2PTEROATESYNTH-RXN)
   enzyme: dihydropteroate synthase [Chlamydia trachomatis], encoded by folKP (CT_613)
   enzyme: dihydropteroate synthase [Escherichia coli], encoded by folP (b3177); cofactors: Mg2+; inhibited by 7,8-dihydropteroate (competitive), N-(4-aminobenzoyl)-L-glutamate (competitive), a diaryl sulfone derivative (competitive), a sulfonamide (competitive), a 5-nitroisocytosine derivative (competitive); located in cytosol
   enzyme: (2-amino-4-hydroxy-7,8-dihydropteridin-6-yl)methyl-diphosphate:4-aminobenzoate 2-amino-4-hydroxydihydropteridine-6-methenyltransferase, gene not recorded (protein HPPK/DHPS subunit); activated by Mg2+; inhibited by 7,8-dihydropteroate (competitive), EDTA
   enzyme: dihydropteroate synthase [Pisum sativum], encoded by HPPK/DHPS
2. L-glutamate + 7,8-dihydropteroate + ATP => H+ + 7,8-dihydrofolate monoglutamate + phosphate + ADP (EC 6.3.2.12; DIHYDROFOLATESYNTH-RXN)
   enzyme: dihydrofolate synthetase [Escherichia coli], encoded by folC (b2315); inhibited by 7,8-dihydrofolate monoglutamate (competitive), dihydrohomopteroate (competitive), dihydro-10-thiopteroate (competitive), dihydroisopteroate (competitive); located in cytosol
   enzyme: dihydrofolate synthetase [Arabidopsis thaliana], encoded by DHFS (At5g41480); located in mitochondrion
   enzyme: folylpolyglutamate synthase [Homo sapiens], encoded by FPGS (Q05932); located in mitochondrion
3. a 7,8-dihydrofolate + NADPH + H+ => a tetrahydrofolate + NADP+ (EC 1.5.1.3; DIHYDROFOLATEREDUCT-RXN)
   enzyme: dihydrofolate reductase [Thermotoga maritima], encoded by dyrA (TM_1641); activated by Na+, urea, K+; inhibited by Ca2+, trimethoprim, methotrexate
   enzyme: dihydrofolate reductase [Escherichia coli], encoded by folA (b0048); inhibited by 1-(p-butylphenyl)-2,2-dimethyl-4,6-diamino-1,2-dihydro-s-triazine, Ba2+, Mg2+, spermine, cadaverine, trimethoprim (competitive), 2,4-diamino-6-ethyl-5,3'-(2-trifluoromethyl-4-sulphonamidophenoxy)prop-1'-yloxypyrimidine, 5-[[4-methoxy-3-(phenylmethoxy)phenyl]methyl]-2,4-pyrimidinediamine, putrescine, Cs+, pyrimethamine (competitive), 1,4-bis-{[N-(1-imino-1-guanidino-methyl)]sulfanylmethyl}-3,6-dimethyl-benzene (competitive), Rb+, Na+, 2,4-diamino-6-ethyl-5,3'-(2-trifluoromethylphenoxy)prop-1'-yloxypyrimidine (competitive), methotrexate (competitive), 2,4-diamino-6-methyl-5,3'-(3-trifluoromethylphenoxy)prop-1'-yloxypyrimidine (competitive), K+, 2,4-diamino-6-methyl-5,3'-(3-nitrophenoxy)prop-1'-yloxypyrimidine (competitive), ethylenediamine, 2,4-diamino-6-methyl-5,3'-(2-trifluoromethylphenoxy)prop-1'-yloxypyrimidine (competitive), 2,4-diamino-6-ethyl-5,3'-(2-cyclohexylphenoxy)prop-1'-yloxypyrimidine (competitive), Ca2+, spermidine; located in cytosol
   enzyme: dihydrofolate reductase [Pisum sativum], encoded by dhfrts1 (Q8L6F0); inhibited by methotrexate
   enzyme: dihydrofolate reductase [Glycine max], encoded by DHFR-TS (P51820)
   enzyme: dihydrofolate reductase [Escherichia coli], encoded by folM (b1606); inhibited by methotrexate (competitive); located in cytosol
   enzyme: dihydrofolate reductase [Homo sapiens], encoded by DHFR (P00374), DHFRL1 (Q86XF0)

Genes (13): folKP, folP, HPPK/DHPS, folC, DHFS, FPGS, dyrA, folA, dhfrts1, DHFR-TS, folM, DHFR, DHFRL1

Identifier: PWY-6614
Synonyms: folic acid biosynthesis I; folate biosynthesis I; THF biosynthesis I
Pathway class: Folate Biosynthesis
Part of: superpathway of tetrahydrofolate biosynthesis
Linked pathways: 5,6,7,8-tetrahydrofolate -> folate polyglutamylation; (7,8-dihydropterin-6-yl)methyl diphosphate -> 6-hydroxymethyl-dihydropterin diphosphate biosynthesis I; 4-aminobenzoate -> 4-aminobenzoate biosynthesis I; a tetrahydrofolate -> folate polyglutamylation
Expected taxonomic range: Archaea; Viridiplantae; Fungi; Bacteria
Key reactions: dihydrofolate reductase
References: PMID 1916088, 9190084, 11744531, 11960743, 13906633, 12039964, 12644692, 11001804, 2736319, 3067148, 11752472, 405403

Summary:
General Background

Tetrahydrofolate (vitamin B9) and its derivatives, commonly termed folates, are essential cofactors that facilitate the transfer of one-carbon units from donor molecules into important biosynthetic pathways leading to methionine, purine, and pyrimidine biosynthesis. Folates also mediate the interconversion of serine and glycine, play a role in histidine catabolism [PMID 11001804], and in plants are also involved in photorespiration, amino acid metabolism and chloroplastic protein biosynthesis [PMID 11960743] [PMID 12644692].

Folates are abundant in green leaves, and folic acid was initially isolated from a large amount (four tons) of spinach leaves. The name folate is derived from the Latin folium (leaf) [PMID 3067148].

Folates are modified by the addition of glutamate moieties conjugated one to another via a series of γ-glutamyl links to form an oligo-γ-glutamyl tail. The polyglutamylated forms are usually preferred by the enzymes that use folates since the turnover rate of those compounds is markedly increased [PMID 9190084]. In addition, in eukaryotic cells the glutamylated forms of folate facilitate the retention of the vitamin within the cell and its subcellular compartments [PMID 1916088].

The product of this pathway, tetrahydropteroyl mono-L-glutamate (tetrahydropteroylmonoglutamate, H4PteGlu1, THF), is merely the parent structure of this large family of coenzymes. Members of the family differ in the oxidation state of the pteridine ring, the character of the one-carbon substituent at the N5 and N10 positions (see folate transformations I), and the number of conjugated glutamate residues (see folate polyglutamylation).

About This Pathway

This pathway for the de novo biosynthesis of folates is found in bacteria, fungi, and plants. Folates are tripartite molecules and are made up of a pterin, 4-aminobenzoate and L-glutamate moieties. The first two are synthesized from GTP and chorismate, respectively (see pathway 6-hydroxymethyl-dihydropterin diphosphate biosynthesis I for the biosynthesis of the former). The consecutive action of the FolK, FolP, FolC, and FolA enzymes finally produces the final product, tetrahydropteroyl mono-L-glutamate [PMID 12039964].

In plants the pterin moiety is formed from GTP in the cytosol, which couples to pABA (synthesized in plastids) in mitochondria followed by subsequent glutamylation and reduction steps which may take place in cytosol, mitochondria and plastids [PMID 11960743, 11752472]. The recent discovery that folylpolyglutamate synthases are present in cytosol, mitochondria and plastids with each of them encoded by a different gene in Arabidopsis thaliana [PMID 11752472] points to the fact that at least parts of the pathway can be carried out independently in those compartments.

In addition to the de novo pathway, many organisms also possess salvage pathways that are used to re-synthesize tetrahydrofolate from breakdown products of folates in the cell, such as 5 or 10-formyl-tetrahydrofolate.

About Folates In Animals

While plants and many microorganisms can synthesize folate coenzymes by the de novo synthesis pathway, vertebrates are absolutely dependent on nutritional sources, making folate a vitamin. Food folates exist mainly as N5-methyl-tetrahydropteroyl mono-L-glutamate (5-methyl-H4PteGlun) and 10-formyl-tetrahydrofolate mono-L-glutamate (formyl-H4PteGlun) [PMID 405403].

Polyglutamyl folates are hydrolyzed to folylmonoglutamates by γ-glutamyl hydrolase, and metabolized within the enterocyte into 5-methyl-H4PteGlu1. This monoglutamyl folate coenzyme is the plasma form of the vitamin [PMID 13906633, 2736319], and is transported to peripheral tissues where it is demethylated by the vitamin B12-dependent folylpolyglutamate γ-glutamyl hydrolase to monoglutamyl tetrahydrofolate (H4PteGlu1).

Insufficient supply of the vitamin in vertebrates leads to anemia in adults, and has been shown to cause neural tube malformation in human embryos [PMID 11744531]. In addition, folate defficiency has been linked to a number of other birth defects, several types of cancer, dementia, affective disorders, Down's syndrom, and serious conditions affecting pregnancy outcome (for a review, see [PMID 11001804]).
